Pathway: dTMP biosynthesis via salvage pathway
Organism: Rattus norvegicus (Rat)

Class: Pyrimidine metabolism

Sub-pathway: dTMP from thymine
Step 1 of 2: Thymidine phosphorylase, gene Tymp, UniProt Q5FVR2, EC 2.4.2.4
  thymidine + phosphate = 2-deoxy-alpha-D-ribose 1-phosphate + thymine [RHEA:16037]
  Function: Catalyzes the reversible phosphorolysis of thymidine. The produced molecules are then utilized as carbon and energy sources or in the rescue of pyrimidine bases for nucleotide synthesis (By similarity).
